Reaction: Palustradienal <=> Palustric acid
KEGG reaction R09110

## Equation
Palustradienal <=> Palustric acid

## Compounds
- Palustric acid (C12077, C20H30O2)
- Palustradienal (C18220, C20H30O)

## Substrate-product pairs
- Palustric acid / Palustradienal (RC01563)

## Pathways
- Diterpenoid biosynthesis (map00904)
- Biosynthesis of secondary metabolites (map01110)

## Comment
- incomplete reaction
